Category: ligand
Organism: Homo sapiens
Source: CellChatDB, functional category of intercellular communication

Members (368):
1. ADCYAP1, ADIPOQ, ADM, AGT, AMH, ANGPT1, ANGPT2, ANGPTL1, ANGPTL2, ANGPTL3, ANGPTL4, ANGPTL7, ANXA1, APELA, APLN, AREG, ARTN, AVP, BAG6, BDNF, BMP10, BMP15, BMP2, BMP4, BMP5, BMP6, BMP7, BMP8A, BMP8B, BTC, CALCA, CALCB, CCK, CCL1, CCL11, CCL13, CCL14, CCL15, CCL16, CCL17, CCL18, CCL19, CCL2, CCL20, CCL21, CCL22, CCL23, CCL24, CCL25, CCL26
2. CCL27, CCL28, CCL3, CCL3L1, CCL4, CCL5, CCL7, CCL8, CD40LG, CD70, CGA, CLCF1, CORT, CRH, CSF1, CSF2, CSF3, CTF1, CTSG, CX3CL1, CXCL1, CXCL10, CXCL11, CXCL12, CXCL13, CXCL2, CXCL3, CXCL5, CXCL6, CXCL8, CXCL9, DHH, EDA, EDN1, EDN2, EDN3, EGF, ENHO, EPO, EREG, FASLG, FGF1, FGF10, FGF16, FGF17, FGF18, FGF19, FGF2, FGF20, FGF21
3. FGF22, FGF23, FGF3, FGF4, FGF5, FGF6, FGF7, FGF8, FGF9, FLT3LG, FSHB, GAL, GALP, GAS6, GCG, GDF1, GDF10, GDF11, GDF15, GDF2, GDF3, GDF5, GDF6, GDF7, GDF9, GDNF, GH1, GHRH, GHRL, GIP, GNRH1, GRN, GRP, GUCA2A, GUCA2B, GZMA, HBEGF, HCRT, HGF, IAPP, IFNA10, IFNA13, IFNA14, IFNA16, IFNA17, IFNA2, IFNA21, IFNA4, IFNA5, IFNA6
4. IFNA7, IFNA8, IFNB1, IFNE, IFNG, IFNK, IFNW1, IGF1, IGF2, IGFBP3, IGFL3, IHH, IL10, IL11, IL13, IL15, IL16, IL17A, IL17B, IL17C, IL17F, IL18, IL19, IL1A, IL1B, IL1F10, IL2, IL20, IL21, IL22, IL24, IL25, IL26, IL3, IL31, IL33, IL34, IL36A, IL36B, IL36G, IL37, IL4, IL5, IL6, IL7, IL9, INHBA, INHBB, INHBC, INHBE
5. INS, INSL3, INSL5, KISS1, KITLG, KLK1, KLK14, KLK2, KLK4, KLK5, KLK6, KLK7, KLK8, KNG1, LEP, LGALS9, LHB, LIF, LTA, MDK, MIF, MSTN, MT-RNR2, NGF, NMB, NMS, NMU, NODAL, NPB, NPFF, NPPA, NPPB, NPPC, NPS, NPVF, NPW, NPY, NRG1, NRG2, NRG3, NRG4, NRTN, NTF3, NTF4, NTS, OSM, OSTN, OXT, PDGFA, PDGFB
6. PDGFC, PDGFD, PDYN, PENK, PF4, PF4V1, PGF, PLG, PMCH, POMC, POSTN, PPBP, PPIA, PPY, PRL, PRLH, PROK1, PROK2, PRSS1, PRSS2, PRSS3, PSPN, PTH, PTH2, PTHLH, PTN, PTPRS, PYY, QRFP, RAET1E, RARRES2, RETN, RLN1, RLN3, SAA1, SCGB3A2, SCT, SEMA3A, SEMA3B, SEMA3C, SEMA3D, SEMA3E, SEMA3F, SEMA3G, SHH, SLIT1, SLIT2, SLITRK1, SLITRK2, SLITRK3
7. SLITRK4, SLITRK5, SLITRK6, SLURP1, SLURP2, SPP1, SST, TAC1, TAC3, TAC4, TAFA4, TGFA, TGFB1, TGFB2, TGFB3, THPO, TNF, TNFSF10, TNFSF11, TNFSF12, TNFSF13, TNFSF13B, TNFSF14, TNFSF15, TNFSF18, TNFSF4, TNFSF8, TNFSF9, TRH, TSHB, TSLP, TUB, TULP1, TULP2, UCN, UCN2, UCN3, ULBP1, ULBP2, ULBP3, UTS2, UTS2B, VEGFA, VEGFB, VEGFC, VEGFD, VIP, WNT1, WNT10A, WNT10B
8. WNT11, WNT16, WNT2, WNT2B, WNT3, WNT3A, WNT4, WNT5A, WNT5B, WNT6, WNT7A, WNT7B, WNT8A, WNT8B, WNT9A, WNT9B, XCL1, XCL2